Regulon: HrcA regulon
Organism: Macrococcus caseolyticus JCSC5402
Source: RegPrecise 3
Regulator type: Transcription factor
Regulation mode: repressor
Size: 6 genes in 2 operons
Method: comparative genomics reconstruction; positions are relative to the first gene's start codon
Biological process: Heat shock response
Effector: Heat shock
Regulator family: HrcA
Regulator locus tag: MCCL_1234
Regulog: HrcA - Staphylococcaceae

Regulated operons:
Operon hrcA-grpE-dnaK-dnaJ
  Site: TTAGCACTTGAGGTGATAGAGTGCTAA at -37 (score 6.9)
  hrcA (MCCL_1234): heat-inducible transcriptional repressor HrcA
  grpE (MCCL_1233): heat shock molecular chaperone protein GrpE
  dnaK (MCCL_1232): chaperone protein DnaK
  dnaJ (MCCL_1231): chaperone protein DnaJ
Operon groES-groEL
  Site: TTAGCACTATATATAAGAGAGTGCTAA at -61 (score 7.1)
  groES (MCCL_1711): chaperonin GroES protein
  groEL (MCCL_1710): chaperonin GroEL protein
